Pathway: glycerol degradation via glycerol kinase pathway
Organism: Mycobacterium leprae (strain TN)

Class: Polyol metabolism

Sub-pathway: sn-glycerol 3-phosphate from glycerol
Step 1 of 1: Glycerol kinase, gene glpK (ML2314), UniProt Q9CB81, EC 2.7.1.30
  glycerol + ATP = sn-glycerol 3-phosphate + ADP + H(+) [RHEA:21644]
  Regulation: Inhibited by fructose 1,6-bisphosphate (FBP).
  Function: Key enzyme in the regulation of glycerol uptake and metabolism. Catalyzes the phosphorylation of glycerol to yield sn-glycerol 3-phosphate.
  Evidence for the pathway: by sequence model
